Wanant2000_InsulinReceptorModel_A (BioModels MODEL1201140005)

Publication: PMID 10882558

This a model from the article:
Insulin receptor binding kinetics: modeling and simulation studies.
Wanant S, Quon MJ. J Theor Biol. 2000 Aug 7;205(3):355-64. 10882558 ,
Abstract:
Biological actions of insulin regulate glucose metabolism and other essential physiological functions. Binding of insulin to its cell surface receptor initiates signal transduction pathways that mediate cellular responses. Thus, it is of great interest to understand the mechanisms underlying insulin receptor binding kinetics. Interestingly, negative cooperative interactions are observed at high insulin concentrations while positive cooperativity may be present at low insulin concentrations. Clearly, insulin receptor binding kinetics cannot be simply explained by a classical bimolecular reaction. Mature insulin receptors have a dimeric structure capable of binding two molecules of insulin. The binding affinity of the receptor for the second insulin molecule is significantly lower than for the first bound insulin molecule. In addition, insulin receptor aggregation occurs in response to ligand binding and aggregation may also influence binding kinetics. In this study, we develop a mathematical model for insulin receptor binding kinetics that explicitly represents the divalent nature of the insulin receptor and incorporates receptor aggregation into the kinetic model. Model parameters are based upon published data where available. Computer simulations with our model are capable of reproducing both negative and positive cooperativity at the appropriate insulin concentrations. This model may be a useful tool for helping to understand the mechanisms underlying insulin receptor binding and the coupling of receptor binding to downstream signaling events.
This model was taken from the CellML repository and automatically converted to SBML.
The original model was: Wanant_Quon_2000_A
The original CellML model was created by:
Catherine Lloyd
The University of Auckland
The Bioengineering Institute


Rules and equations
- d(x1)/dt = k1_ * x3 - k1 * x1 * x2 + k2_ * x4 - k2 * x1 * x3
- d(x2)/dt = k1_ * x3 - k1 * x1 * x2
- d(x3)/dt = k1 * x1 * x2 - k1_ * x3 + k2_ * x4 - k2 * x1 * x3
- d(x4)/dt = k2 * x1 * x3 - k2_ * x4
- scatchard = (x3 + x4) / x1

Parameters
time_environment (time); x1 = 1000; x2 = 0.1; x3 = 0; x4 = 0; k1 = 1e+06; k1_ = 0.0004; k2 = 1e+06; k2_ = 0.04